6-hydroxymethyl-dihydropterin diphosphate biosynthesis I

Organism: Arabidopsis thaliana
Source: AraCyc 15.0

Identifier: PWY-6147
Pathway class: 6-Hydroxymethyl-Dihydropterin Diphosphate Biosynthesis
Part of: superpathway of tetrahydrofolate biosynthesis
Evidence: experimental
References: PMID 12221287

Summary:
(7,8-dihydropterin-6-yl)methyl diphosphate (6-hydroxymethyl-dihydropterin diphosphate) is the pterin precursor for the biosynthesis of several important cofactors, including tetrahydropteroyl mono-L-glutamate, methanopterin and sarcinapterin. The compound is always synthesized from GTP, but the enzymes involve may differ among organisms.

This pathway, which is found in bacteria, fungi and plants, starts with GTP cyclohydrolase I, an enzyme that converts GTP into 7,8-dihydroneopterin 3'-triphosphate. The triphosphate motif is removed in a process that is still not completely understood, and the resulting 7,8-dihydroneopterin is converted to 6-(hydroxymethyl)-7,8-dihydropterin by dihydroneopterin aldolase (FolB).

In plants the pterin moiety is formed from GTP in the cytosol.

Reaction steps:
1. GTP + H2O => H+ + formate + 7,8-dihydroneopterin 3'-triphosphate (EC 3.5.4.16; GTP-CYCLOHYDRO-I-RXN)
   enzyme: GTP cyclohydrolase I, encoded by AT3G07270.1; evidence: experimental, PMID 12221287. Note: The GTP cyclohydrolase I (GCHI) from Arabidopsis thaliana was identified by using the protein sequence of the E. coli and mammalian GCHI. The functionality of the enzyme was proven by complementing a yeast fol2 mutant and by demonstrating the enzyme activity in extracts of comlemented yeast. The GCHI cDNA was shown to encode a unique bimodular enzyme. The GCHI is a dimer with subunits of about 50 kDa and consists of two GCHI-like domains in tandem. Both domains are necessary to present the functional protein. The transit sequence in GCHI indicates a cytosolic location of the enzyme [PMID 12221287].
2. 7,8-dihydroneopterin 3'-triphosphate + H2O => H+ + 7,8-dihydroneopterin 3'-phosphate + diphosphate (EC 3.6.1.67; H2NEOPTERINP3PYROPHOSPHOHYDRO-RXN)
   enzyme: dihydroneopterin triphosphate pyrophosphohydrolase, encoded by AT1G68760.1; Km 7,8-dihydroneopterin 3'-triphosphate 147 µM; evidence: experimental, PMID 15611104. Note: The kcat / Km for NUDX1 with DHNTP is 4.1 s^-1 M^-1 [PMID 15611104].  This is a Mg2+ dependent reaction [PMID 15611104].
3. 7,8-dihydroneopterin 3'-phosphate + H2O => 7,8-dihydroneopterin + phosphate (EC 3.6.1; DIHYDRONEOPTERIN-MONO-P-DEPHOS-RXN)
   no enzyme is linked to this step in the database
4. 7,8-dihydroneopterin => glycolaldehyde + 6-(hydroxymethyl)-7,8-dihydropterin (EC 4.1.2.25; H2NEOPTERINALDOL-RXN)
   enzyme: dihydroneopterin aldolase, encoded by AT5G62980.1, AT3G11750.1, AT3G21730.1; evidence: computational
   enzyme: 7,8-dihydroneopterin aldolase, encoded by AT3G11750.1; evidence: experimental, PMID 15165863, 15107504. Note: The rate of this reaction was measured using a truncated form of the FOLB1 enzyme lacking the first 20 amino acids. At 30 deg C, the reaction proceeded at a rate of 0.32 μmol min^-1 mg -1 protein [PMID 15107504].
5. 6-(hydroxymethyl)-7,8-dihydropterin + ATP => H+ + (7,8-dihydropterin-6-yl)methyl diphosphate + AMP (EC 2.7.6.3; H2PTERIDINEPYROPHOSPHOKIN-RXN)
   enzyme: 2-amino-4-hydroxy-6-hydroxymethyldihydropteridine diphosphokinase, encoded by AT4G30000.2; evidence: computational
   enzyme: hydroxymethyldihydropterin pyrophosphokinase/ dihydropteroate synthase, encoded by HPPK/DHPS2 (AT1G69190.1); inhibited by sulfanilamide; Km 6-(hydroxymethyl)-7,8-dihydropterin 5 µM, ATP 30 µM; located in cytosol; evidence: experimental, PMID 17289662

Genes (7): AT3G07270, NUDX1, FOLB2, FOLB1, FOLB3, AT4G30000, AT1G69190
